MNXR205763: reaction in the MetaNetX namespace

Reaction: 2-oxoglutarate [side 1] + cimetidine [side 2] = 2-oxoglutarate [side 2] + cimetidine [side 1]
Mass and charge balanced. Transport between compartments.
Compounds:
- 2-oxoglutarate (MNXM1368744; chebi:16810), C5H4O5, charge -2, SMILES O=C([O-])CCC(=O)C(=O)[O-]
- cimetidine (MNXM16704; chebi:3699), C10H16N6S, charge 0, SMILES CN/C(=N/C#N)NCCSCC1=C(C)NC=N1

The same reaction in each source database:
- VMH HMR_9588: 2-Oxoglutarate [cytosol] + Cimetidine [extracellular] => 2-Oxoglutarate [extracellular] + Cimetidine [cytosol]
